Regulated entity: B-WICH complex
Type: complex
Organism: Homo sapiens
Identifier: SIGNOR-C447
Members: ribosomal RNA, MYO1C, SMARCA5, SF3B1, DEK, ERCC6, MYBBP1A, DDX21, BAZ1B

Curated causal relations that act on it:
BAZ1B (Tyrosine-protein kinase BAZ1B) is a component of B-WICH complex (complex).
  Evidence (PMID 21559432; Homo sapiens): The B-WICH complex is an extended form of WICH [26], and is involved in both RNA pol I and RNA pol III transcription [20], [21]. In addition to the three core proteins, WSTF, SNF2h, and nuclear myosin (NM1); the myb binding protein 1b, RNA helicase II/DXX21, and SAP155 all also associate via RNA species [21]. The subunit SNF2h is an ISWI ATPase, which slides nucleosomes in an ATP-dependent manner [27]. WSTF is a component of several complexes: two SNF2h complexes, B-WICH [21] and WICH [26], and one SWI/SNF type of chromatin remodelling complex, the WINAC complex, which is involved in vitamin D-mediated RNA pol II transcription

DDX21 (Nucleolar RNA helicase 2) is a component of B-WICH complex (complex).
  Evidence (PMID 21559432; Homo sapiens): The B-WICH complex is an extended form of WICH [26], and is involved in both RNA pol I and RNA pol III transcription [20], [21]. In addition to the three core proteins, WSTF, SNF2h, and nuclear myosin (NM1); the myb binding protein 1b, RNA helicase II/DXX21, and SAP155 all also associate via RNA species [21]. The subunit SNF2h is an ISWI ATPase, which slides nucleosomes in an ATP-dependent manner [27]. WSTF is a component of several complexes: two SNF2h complexes, B-WICH [21] and WICH [26], and one SWI/SNF type of chromatin remodelling complex, the WINAC complex, which is involved in vitamin D-mediated RNA pol II transcription

DEK (Protein DEK) is a component of B-WICH complex (complex).
  Evidence (PMID 21559432; Homo sapiens): The B-WICH complex is an extended form of WICH [26], and is involved in both RNA pol I and RNA pol III transcription [20], [21]. In addition to the three core proteins, WSTF, SNF2h, and nuclear myosin (NM1); the myb binding protein 1b, RNA helicase II/DXX21, and SAP155 all also associate via RNA species [21]. The subunit SNF2h is an ISWI ATPase, which slides nucleosomes in an ATP-dependent manner [27]. WSTF is a component of several complexes: two SNF2h complexes, B-WICH [21] and WICH [26], and one SWI/SNF type of chromatin remodelling complex, the WINAC complex, which is involved in vitamin D-mediated RNA pol II transcription

ERCC6 (DNA excision repair protein ERCC-6) is a component of B-WICH complex (complex).
  Evidence (PMID 21559432; Homo sapiens): The B-WICH complex is an extended form of WICH [26], and is involved in both RNA pol I and RNA pol III transcription [20], [21]. In addition to the three core proteins, WSTF, SNF2h, and nuclear myosin (NM1); the myb binding protein 1b, RNA helicase II/DXX21, and SAP155 all also associate via RNA species [21]. The subunit SNF2h is an ISWI ATPase, which slides nucleosomes in an ATP-dependent manner [27]. WSTF is a component of several complexes: two SNF2h complexes, B-WICH [21] and WICH [26], and one SWI/SNF type of chromatin remodelling complex, the WINAC complex, which is involved in vitamin D-mediated RNA pol II transcription

MYBBP1A (Myb-binding protein 1A) is a component of B-WICH complex (complex).
  Evidence (PMID 21559432; Homo sapiens): The B-WICH complex is an extended form of WICH [26], and is involved in both RNA pol I and RNA pol III transcription [20], [21]. In addition to the three core proteins, WSTF, SNF2h, and nuclear myosin (NM1); the myb binding protein 1b, RNA helicase II/DXX21, and SAP155 all also associate via RNA species [21]. The subunit SNF2h is an ISWI ATPase, which slides nucleosomes in an ATP-dependent manner [27]. WSTF is a component of several complexes: two SNF2h complexes, B-WICH [21] and WICH [26], and one SWI/SNF type of chromatin remodelling complex, the WINAC complex, which is involved in vitamin D-mediated RNA pol II transcription

MYO1C (Unconventional myosin-Ic) is a component of B-WICH complex (complex).
  Evidence (PMID 21559432; Homo sapiens): The B-WICH complex is an extended form of WICH [26], and is involved in both RNA pol I and RNA pol III transcription [20], [21]. In addition to the three core proteins, WSTF, SNF2h, and nuclear myosin (NM1); the myb binding protein 1b, RNA helicase II/DXX21, and SAP155 all also associate via RNA species [21]. The subunit SNF2h is an ISWI ATPase, which slides nucleosomes in an ATP-dependent manner [27]. WSTF is a component of several complexes: two SNF2h complexes, B-WICH [21] and WICH [26], and one SWI/SNF type of chromatin remodelling complex, the WINAC complex, which is involved in vitamin D-mediated RNA pol II transcription

SF3B1 (Splicing factor 3B subunit 1) is a component of B-WICH complex (complex).
  Evidence (PMID 21559432; Homo sapiens): The B-WICH complex is an extended form of WICH [26], and is involved in both RNA pol I and RNA pol III transcription [20], [21]. In addition to the three core proteins, WSTF, SNF2h, and nuclear myosin (NM1); the myb binding protein 1b, RNA helicase II/DXX21, and SAP155 all also associate via RNA species [21]. The subunit SNF2h is an ISWI ATPase, which slides nucleosomes in an ATP-dependent manner [27]. WSTF is a component of several complexes: two SNF2h complexes, B-WICH [21] and WICH [26], and one SWI/SNF type of chromatin remodelling complex, the WINAC complex, which is involved in vitamin D-mediated RNA pol II transcription

SMARCA5 (SWI/SNF-related matrix-associated actin-dependent regulator of chromatin subfamily A member 5) is a component of B-WICH complex (complex).
  Evidence (PMID 21559432; Homo sapiens): The B-WICH complex is an extended form of WICH [26], and is involved in both RNA pol I and RNA pol III transcription [20], [21]. In addition to the three core proteins, WSTF, SNF2h, and nuclear myosin (NM1); the myb binding protein 1b, RNA helicase II/DXX21, and SAP155 all also associate via RNA species [21]. The subunit SNF2h is an ISWI ATPase, which slides nucleosomes in an ATP-dependent manner [27]. WSTF is a component of several complexes: two SNF2h complexes, B-WICH [21] and WICH [26], and one SWI/SNF type of chromatin remodelling complex, the WINAC complex, which is involved in vitamin D-mediated RNA pol II transcription

ribosomal RNA (small molecule) is a component of B-WICH complex (complex).
  Evidence (PMID 21559432; Homo sapiens): The B-WICH complex is an extended form of WICH [26], and is involved in both RNA pol I and RNA pol III transcription [20], [21]. In addition to the three core proteins, WSTF, SNF2h, and nuclear myosin (NM1); the myb binding protein 1b, RNA helicase II/DXX21, and SAP155 all also associate via RNA species [21]. The subunit SNF2h is an ISWI ATPase, which slides nucleosomes in an ATP-dependent manner [27]. WSTF is a component of several complexes: two SNF2h complexes, B-WICH [21] and WICH [26], and one SWI/SNF type of chromatin remodelling complex, the WINAC complex, which is involved in vitamin D-mediated RNA pol II transcription